Reaction: glutathione (MNXM490899) + RX = Halide (MNXM727919) + R-S-Glutathione (MNXM734337)
Not balanced or not checked.
Compounds:
- glutathione (MNXM490899; chebi:57925), C10H16N3O6S, charge -1, SMILES [NH3+][C@@H](CCC(=O)N[C@@H](CS)C(=O)NCC(=O)[O-])C(=O)[O-]
- RX (named as in the source reaction)
- Halide (MNXM727919; seedM:cpd11684), *, charge 0, SMILES [*]
- R-S-Glutathione (MNXM734337; seedM:cpd12076), C10H15N3O6S*, charge -1, SMILES [*]SC[C@H](NC(=O)CC[C@H]([NH3+])C(=O)[O-])C(=O)NCC(=O)[O-]

The same reaction in each source database:
- ModelSEED: GSH + RX = H+ + Halide + R-S-Glutathione

Names: RX:glutathione R-transferase

Source identifiers: ModelSEED rxn39402
MetaNetX MNXR182938
